RPL27A: innate immunity interactions
Curated in InnateDB. Organism: Homo sapiens.

EEB physically associates with RPL27A (physical association). anti bait coimmunoprecipitation, epithelial cell, prostate gland, PMID 24457600
RNF2 (RING1B) physically associates with RPL27A (physical association). anti bait coimmunoprecipitation, epithelial cell, prostate gland, PMID 24457600